Organism: Streptococcus uberis 0140J
Source: RegPrecise 3
Regulator type: RNA regulatory element
Size: 1 genes in 1 operons
Method: comparative genomics reconstruction; positions are relative to the first gene's start codon

Regulated operons:
Operon rpsO
  Element: TTCTTGGTTTTAGGA... at -60 (score 27.1)
  rpsO (SUB0266): SSU ribosomal protein S15p (S13e)

Regulon: S15 regulon
Biological process: Ribosome biogenesis
Regulator family: RF00114
Regulog: S15 - Streptococcaceae
